Possible Homo sapiens genes, matched automatically to the figure's text: IGF1R, GLI1, SOX9, SKP1, SPOP, MED12

Caption: A schematic representation of the Smoothened (SMO)-independent regulation of glioma-associated oncogene homolog (GLI) transcription factors by their interacting proteins. Apoptosis-stimulating of p53 protein 2 (ASPP2) deficiency enhanced the binding of atypical Protein Kinase C ι (aPKC-ι) with GLI1, which allows aPKC-ι to phosphorylate GLI1 at Ser84. The phosphorylated GLI1 is, in turn, activated, promoting its translocation into the nucleus to transcribe target genes. Galectin-1 (Gal-1) binds to β1 integrin to promote GLI1 activation. Mechanistically, activated β1 integrin forms a complex with insulin-like growth factor 1 receptor (IGF-1R) to promote protein kinase B (AKT) activation, leading to an increase in GLI1 activity. In the nucleus, SOX9 binds to the F-box region of β-TrCP, interfering with its binding to SKP1. The binding of SOX9 to β-TrCP tethers it within the nucleus, thus protecting GLI1 from degradation. Speckle-type POZ protein (SPOP) downregulation results in decreased ubiquitination of full-length GLI2/3 proteins, favoring their activation and nuclear translocation over their proteasomal processing into repressors. In the nucleus, the N-terminal domain (aa 1-68) of transcription factor forkhead box C1 (FOXC1) binds to the internal region (aa 898-1168) of GLI2, enhancing its DNA-binding and transcriptional-activating ability. The imbalance between Tyr216 and Ser9 phosphorylation of glycogen synthase kinase 3 beta (GSK3β) leads to its dysregulated function, thereby impairing its ability to phosphorylate full-length GLI3 proteins. Unphosphorylated full-length GLI3 proteins are not subjected to proteasomal processing into their repressors, allowing their translocation into the nucleus to transcribe target genes. Under androgen-deprived conditions, the downregulation of MED12 relieves its constraint on the full-length GLI3 proteins, resulting in their hyperactivation. Green downward triangle-headed arrow: downregulation; red upward triangle-headed arrow: upregulation; dotted bar-headed arrow: loss of inhibition.
Paper: The Role of Smoothened-Dependent and -Independent Hedgehog Signaling Pathway in Tumorigenesis. Jian Yi Chai, et al. Biomedicines. 2021 Sep;9(9):1188. PMC8466551, F7
Pathway figure: Smoothened-Dependent and -Independent Hedgehog Signaling Pathway in Tumorigenesis
